Organisms with evidence: Homo sapiens
Source: MetaCyc
The source copy stores no step order; order and directions below are inferred from shared metabolites.

Steps:
1. an all-trans retinol-[cellular-retinol-binding-protein] + NAD+ => an all-trans retinal-[cellular-retinol-binding-protein] + NADH + H+ (EC 1.1.1.105)
   enzyme: all-trans-retinol dehydrogenase [Homo sapiens], encoded by SDR16C5 (Q8N3Y7); located in endoplasmic reticulum membrane
   enzyme: all-trans-retinol dehydrogenase [Homo sapiens], encoded by RDH16 (O75452)
   follows step 4
2. an all-trans retinal-[cellular-retinol-binding-protein] + NAD+ + H2O => all-trans-retinoate + NADH + 2 H+ + a cellular-retinol-binding protein (EC 1.2.1.36)
   enzyme: all-trans-retinal dehydrogenase [Homo sapiens], encoded by ALDH1A1 (P00352); located in cytoplasm, cytosol
   enzyme: all-trans-retinal dehydrogenase [Homo sapiens], encoded by ALDH1A3 (P47895), ALDH1A2 (O94788)
3. an all-trans-retinol-(plasma-retinol-binding-protein) <=> all-trans-retinol + a plasma retinol-binding protein
   enzyme: plasma retinol-binding protein [Homo sapiens], encoded by RBP4 (PRO2222); located in extracellular space
4. all-trans-retinol + a cellular-retinol-binding protein => an all-trans retinol-[cellular-retinol-binding-protein]
   enzyme: cellular retinol-binding protein [Homo sapiens], encoded by RBP1 (P09455), RBP2 (P50120)
   follows step 2

Genes (8): SDR16C5, RDH16, ALDH1A1, ALDH1A3, ALDH1A2, RBP4, RBP1, RBP2

The pathway described above is: retinoate biosynthesis I

Identifier: PWY-6872
Synonyms: retinoic acid biosynthesis
Pathway class: Vitamin A Biosynthesis
Expected taxonomic range: Metazoa
